Pathway: chorismate biosynthesis
Organism: Vibrio cholerae serotype O1 (strain ATCC 39541 / Classical Ogawa 395 / O395)

Class: Metabolic intermediate biosynthesis

Sub-pathway: chorismate from D-erythrose 4-phosphate and phosphoenolpyruvate
Step 3 of 7: 3-dehydroquinate dehydratase, gene aroQ (VC0395_A2690), UniProt A5F3S6, EC 4.2.1.10
  3-dehydroquinate = 3-dehydroshikimate + H2O [RHEA:21096]
  Function: Catalyzes a trans-dehydration via an enolate intermediate.
  Evidence for the pathway: by sequence model
Step 4 of 7: Shikimate dehydrogenase (NADP(+)), gene aroE (VC0395_A2464), UniProt A5F4C3, EC 1.1.1.25
  shikimate + NADP(+) = 3-dehydroshikimate + NADPH + H(+) [RHEA:17737]
  Function: Involved in the biosynthesis of the chorismate, which leads to the biosynthesis of aromatic amino acids. Catalyzes the reversible NADPH linked reduction of 3-dehydroshikimate (DHSA) to yield shikimate (SA).
  Evidence for the pathway: by sequence model
Step 5 of 7: Shikimate kinase, gene aroK (VC0395_A2206), UniProt A5F523, EC 2.7.1.71
  shikimate + ATP = 3-phosphoshikimate + ADP + H(+) [RHEA:13121]
  Cofactors: Mg(2+)
  Location: Cytoplasm
  Function: Catalyzes the specific phosphorylation of the 3-hydroxyl group of shikimic acid using ATP as a cosubstrate.
  Evidence for the pathway: by sequence model
Step 6 of 7: 3-phosphoshikimate 1-carboxyvinyltransferase, gene aroA (VC0395_A1334), UniProt A5F7G5, EC 2.5.1.19
  3-phosphoshikimate + phosphoenolpyruvate => 5-O-(1-carboxyvinyl)-3-phosphoshikimate + phosphate [RHEA:21256]
  Location: Cytoplasm
  Function: Catalyzes the transfer of the enolpyruvyl moiety of phosphoenolpyruvate (PEP) to the 5-hydroxyl of shikimate-3-phosphate (S3P) to produce enolpyruvyl shikimate-3-phosphate and inorganic phosphate.
  Evidence for the pathway: by sequence model
Step 7 of 7: Chorismate synthase, gene aroC (VC0395_A1699), UniProt A5F6F4, EC 4.2.3.5
  5-O-(1-carboxyvinyl)-3-phosphoshikimate = chorismate + phosphate [RHEA:21020]
  Cofactors: FMNH2
  Evidence for the pathway: by sequence model
